A biosynthetic gene cluster
Organism: Klebsiella pneumoniae subsp. ozaenae (NCBI taxon 574)
Biosynthetic class: ribosomal, RiPP
Locus: LN681175.1, positions 148257-154139
Annotation: completeness unknown, quality questionable.

Genes, in cluster order
ctg1_orf165 (111 aa, + strand)
ctg1_orf166 (295 aa, + strand)
ctg1_orf167 (259 aa, + strand)
ctg1_orf168 (374 aa, + strand). predicted role: biosynthetic; domains YcaO
ctg1_orf169 (542 aa, + strand). predicted role: transport

References: PMID 28846667

This cluster makes klebsazolicin (MIBiG BGC0001638).

Compounds
klebsazolicin